Pathway figure: Relationship between the p53 gene and expression of the IGF-I-R gene by contrasting the outcomes of pathways regulated by functioning, wild type p53 gene and mutant, non-functional p53 gene
Paper: The Impact of Hormonal Imbalances Associated with Obesity on the Incidence of Endometrial Cancer in Postmenopausal Women. Sarah Ding, et al. J Cancer. 2020;11(18):5456-5465. PMC7391192, F1
Candidate Homo sapiens genes, from OCR of the figure and alias matching: TP53, IGF1R

Caption: The relationship between the p53 gene and expression of the IGF-I-R gene by contrasting the outcomes of pathways regulated by functioning, wild type p53 gene and mutant, non-functional p53 gene. As demonstrated above a mutant p53 cannot suppress the expression of the IGF1R gene, leading to tumor growth while diverging from the apoptosis pathway .
